Pathway figure: E-375i elicited anti-PCa effects
Paper: MicroRNA-375 is a therapeutic target for castration-resistant prostate cancer through the PTPN4/STAT3 axis. Junqing Gan, et al. Exp Mol Med. 2022 Aug;54(8):1290-1305. PMC9440249, F10
Automatic matches of the figure's words to Homo sapiens gene names (unchecked): PTPN4, STAT3, AR, BCL2, PARP1, MMP7, MMP9

Caption: Shown is the graphical illustration of the identified pathway of miR-375 in regulating PCa progression and enzalutamide resistance.
